LAMB3: pathway-derived functional interactions
Reactome functional interaction network. Organism: Homo sapiens.

LAMB3 acts on [catalysis, same complex] FYN.
LAMB3 is acted on by [catalysis, same complex, shared input] PTK2, PTK2B.
LAMB3 is acted on by [catalysis] BMP1, MMP12, MMP13, MMP14, MMP19, MMP2, MMP20, MMP3, MMP7, PLG, TMPRSS6.
LAMB3 is functionally linked, without direction, to [same complex, shared input] ACTB, ACTBL2, ACTG1, ACTN1, ACTN2, ACTN4, CAV1, CD151, COL17A1, DMBT1, DST, FLNA, FLNB, ITGA1, ITGA10, ITGA11, ITGA2, ITGA2B, ITGA3, ITGA4, ITGA5, ITGA6, ITGA7, ITGA8, ITGA9, ITGAD, ITGAE, ITGAL, ITGAM, ITGAV, ITGAX, ITGB1, ITGB2, ITGB4, ITGB5, ITGB6, ITGB7, ITGB8, ITGBL1, PLEC, VCL.
LAMB3 is functionally linked, without direction, to [same complex] COL10A1, COL11A1, COL11A2, COL12A1, COL13A1, COL14A1, COL15A1, COL16A1, COL1A1, COL1A2, COL20A1, COL27A1, COL2A1, COL3A1, COL4A1, COL4A2, COL4A3, COL4A4, COL4A5, COL4A6, COL5A1, COL5A2, COL5A3, COL6A1, COL6A2, COL6A3, COL8A1, COL8A2, COL9A1, COL9A2, COL9A3, FN1, LAMA3, LAMC2.
LAMB3 is functionally linked, without direction, to [shared input] LIMS1, PARVA, PARVB.